Pathway: L-tryptophan biosynthesis
Organism: Roseobacter denitrificans (strain ATCC 33942 / OCh 114) (Erythrobacter sp. (strain OCh 114)) (Roseobacter denitrificans)

Class: Amino-acid biosynthesis

Sub-pathway: L-tryptophan from chorismate
Step 2 of 5: Anthranilate phosphoribosyltransferase, gene trpD (RD1_3210), UniProt Q163Y0, EC 2.4.2.18
  N-(5-phospho-beta-D-ribosyl)anthranilate + diphosphate = 5-phospho-alpha-D-ribose 1-diphosphate + anthranilate [RHEA:11768]
  Cofactors: Mg(2+)
  Function: Catalyzes the transfer of the phosphoribosyl group of 5-phosphorylribose-1-pyrophosphate (PRPP) to anthranilate to yield N-(5'-phosphoribosyl)-anthranilate (PRA).
  Evidence for the pathway: by sequence model
Step 5 of 5: Tryptophan synthase alpha chain, gene trpA (RD1_3895), UniProt Q161I8, EC 4.2.1.20
  (1S,2R)-1-C-(indol-3-yl)glycerol 3-phosphate + L-serine = D-glyceraldehyde 3-phosphate + L-tryptophan + H2O [RHEA:10532]
  Evidence for the pathway: by sequence model
Step 5 of 5: Tryptophan synthase beta chain, gene trpB (RD1_3906), UniProt Q161H9, EC 4.2.1.20
  (1S,2R)-1-C-(indol-3-yl)glycerol 3-phosphate + L-serine = D-glyceraldehyde 3-phosphate + L-tryptophan + H2O [RHEA:10532]
  Cofactors: pyridoxal 5'-phosphate
  Function: The beta subunit is responsible for the synthesis of L-tryptophan from indole and L-serine.
  Evidence for the pathway: by sequence model
